XRCC6: pathway-derived functional interactions
Reactome functional interaction network. Organism: Homo sapiens.

XRCC6 acts on [activation] IRF3, TBK1.
XRCC6 acts on and is inhibited (-) by [activation, inhibition] NLRC3, TREX1.
XRCC6 is acted on by [activation] TNKS.
XRCC6 is acted on by [expression control] USF1, USF2.
XRCC6 is functionally linked, without direction, to [same complex, shared input] APLF, APTX, BARD1, BAX, DCLRE1C, DNTT, LIG4, NHEJ1, PNKP, POLL, POLM, PRKDC, SIRT1, TERT, TP53, XRCC4, XRCC5.
XRCC6 is functionally linked, without direction, to [same reaction, shared input] MRE11.
XRCC6 is functionally linked, without direction, to [same reaction] AR, DDX41, IFI16, STING1.
XRCC6 is functionally linked, without direction, to [shared input] ATM, BANF1, H2AX, H3-4, H4C1, HERC2, HMGA1, KAT5, MDC1, NBN, NSD2, PAXIP1, PIAS4, PSIP1, RAD50, RIF1, RNF168, RNF8, TP53BP1, UBE2N, UBE2V2.